Chorismate biosynthesis in Cereibacter sphaeroides (strain KD131 / KCTC 12085) (Rhodobacter sphaeroides)

Class: Metabolic intermediate biosynthesis

Sub-pathway: chorismate from D-erythrose 4-phosphate and phosphoenolpyruvate
Step 2 of 7: 3-dehydroquinate synthase, gene aroB (RSKD131_1146), UniProt B9KSJ9, EC 4.2.3.4
  7-phospho-2-dehydro-3-deoxy-D-arabino-heptonate = 3-dehydroquinate + phosphate [RHEA:21968]
  Cofactors: Co(2+), Zn(2+), NAD(+)
  Location: Cytoplasm
  Function: Catalyzes the conversion of 3-deoxy-D-arabino-heptulosonate 7-phosphate (DAHP) to dehydroquinate (DHQ).
  Evidence for the pathway: by sequence model
Step 3 of 7: 3-dehydroquinate dehydratase, gene aroQ (RSKD131_3541), UniProt B9KTM3, EC 4.2.1.10
  3-dehydroquinate = 3-dehydroshikimate + H2O [RHEA:21096]
  Function: Catalyzes a trans-dehydration via an enolate intermediate.
  Evidence for the pathway: by sequence model
Step 4 of 7: Shikimate dehydrogenase (NADP(+)), gene aroE (RSKD131_2632), UniProt B9KPV7, EC 1.1.1.25
  shikimate + NADP(+) = 3-dehydroshikimate + NADPH + H(+) [RHEA:17737]
  Function: Involved in the biosynthesis of the chorismate, which leads to the biosynthesis of aromatic amino acids. Catalyzes the reversible NADPH linked reduction of 3-dehydroshikimate (DHSA) to yield shikimate (SA).
  Evidence for the pathway: by sequence model
Step 7 of 7: Chorismate synthase, gene aroC (RSKD131_2788), UniProt B9KQP8, EC 4.2.3.5
  5-O-(1-carboxyvinyl)-3-phosphoshikimate = chorismate + phosphate [RHEA:21020]
  Cofactors: FMNH2
  Function: Catalyzes the anti-1,4-elimination of the C-3 phosphate and the C-6 proR hydrogen from 5-enolpyruvylshikimate-3-phosphate (EPSP) to yield chorismate, which is the branch point compound that serves as the starting substrate for the three terminal pathways of aromatic amino acid biosynthesis. This reaction introduces a second double bond into the aromatic ring system.
  Evidence for the pathway: by sequence model
